Ttll4 (MGI:MGI:1914784)
GO-CAM causal activity model. Organism: Mus musculus.

Annotated activities:
- Ttll4 acts causally upstream of or within regulation of blastocyst development [mutant phenotype: PMID 29593216]
- Ttll4 acts causally upstream of or within protein polyglutamylation (input PR:000050233; output PR:000050232) [mutant phenotype: PMID 29593216]
- Ttll4 acts causally upstream of or within protein polyglutamylation [direct assay: PMID 20530212]